Cytochrome c oxidase, cbb3-type, CcoP subunit (ccoP1, PA1552)

Organism: Pseudomonas aeruginosa PAO1
Location: Outer Membrane Vesicle
Specific function: cytochrome-c oxidase activity, heme binding, iron ion binding, electron carrier activity

Gene Ontology:
Function: cytochrome-c oxidase activity; heme binding; iron ion binding; electron carrier activity